MNXR104047: RN0014

Reaction: (R)-noradrenaline (MNXM31869) = Noradrenochrome (MNXM64900)
Not balanced or not checked.
Compounds:
- (R)-noradrenaline (MNXM31869; chebi:72587), C8H12NO3, charge 1, SMILES [NH3+]C[C@H](O)C1=CC=C(O)C(O)=C1
- Noradrenochrome (MNXM64900; chebi:173732), C8H7NO3, charge 0, SMILES O=C1C=C2C(=NCC2O)CC1=O

The same reaction in each source database:
- BiGG RN0014R (RN0014): 5 H+ + Noradrenochrome = Norepinephrine
- VMH HMR_6822: Norepinephrine => 5 h + noradrenochrome
- VMH RN0014R: Norepinephrine => 5 h + noradrenochrome
